SynGO synapse annotation of Dnm1
GO-CAM causal activity model. Organism: Rattus norvegicus.
Rationale: The authors treat rat brain synaptosomes with GTPgammaS preventing the budding of clathrin coated vesicles. By EM (Figures 2c-j) dynamin is seen to coat the necks of the clathrin-coated pits. In figure 2a/b the author use conventional light microscopy to show dynamin 1 in presynaptic terminals. 17/11/2017 Pim - I have removed the 'extrinsic component of ...' element of the selected term because the mode of membrane interaction was not addressed in the presented data.. Experimental description: Legend to figure 1, "Membrane fractions....were prepared from rat brain homogenates".

Annotated activities:
1. activity of Dnm1 [PMID 7877693]
   occurs in: presynaptic endocytic zone membrane (part of brainstem) [PMID 7877693]

Gene products: Dnm1